Compound: Simetryn
KEGG compound C14457
Also called: 2,4-Di(ethylamino)-6-methylthio-1,3,5-triazine

[Properties]
Formula: C8H15N5S
Exact mass: 213.1048
Mol weight: 213.31

[Classification]
Pesticides > Pesticides > Herbicides > Triazine herbicides

[Cross-references]
CAS: 1014-70-6
PubChem: 17395457
ChEBI: 34976
NIKKAJI: J3.657I
